Organism: Marinomonas sp. (strain MWYL1)

Member: Cobyric acid synthase, gene cobQ (Mmwyl1_3678), UniProt A6W1K0
  Function: Catalyzes amidations at positions B, D, E, and G on adenosylcobyrinic A,C-diamide. NH(2) groups are provided by glutamine, and one molecule of ATP is hydrogenolyzed for each amidation.
  Evidence for the pathway: by sequence model

Sub-pathway: cob(II)yrinate a,c-diamide from sirohydrochlorin (anaerobic route)
Step 6 of 10: Cobalt-precorrin-5B C(1)-methyltransferase, gene cbiD (Mmwyl1_3378), UniProt A6W0Q2, EC 2.1.1.195
  Co-precorrin-5B + S-adenosyl-L-methionine = Co-precorrin-6A + S-adenosyl-L-homocysteine [RHEA:26285]
  Function: Catalyzes the methylation of C-1 in cobalt-precorrin-5B to form cobalt-precorrin-6A.
  Evidence for the pathway: by sequence model

Pathway: adenosylcobalamin biosynthesis (cofactor biosynthesis) in Marinomonas sp. (strain MWYL1).
